Pathway figure: Schematic summarizing CRF and glucocorticoid effects on the Beta-adrenoceptor–cAMP signaling pathway in the basolateral amygdala in influencing memory consolidation
Paper: Corticotropin-Releasing Factor in the Basolateral Amygdala Enhances Memory Consolidation via an Interaction with the β-Adrenoceptor–cAMP Pathway: Dependence on Glucocorticoid Receptor Activation. Benno Roozendaal, et al. J Neurosci. 2008 Jun 25;28(26):6642-6651. PMC2586417, Figure 6

Caption: Schematic summarizing CRF and glucocorticoid effects on the β-adrenoceptor–cAMP signaling pathway in the basolateral amygdala in influencing memory consolidation. Norepinephrine (NE) is released after training in emotionally arousing tasks and binds to both β-adrenoceptors and α1-adrenoceptors at postsynaptic sites. The β-adrenoceptor is coupled directly to adenylate cyclase to stimulate cAMP formation. The α1-adrenoceptor is known to modulate the response induced by β-adrenoceptor stimulation. CRF may also facilitate the β-adrenoceptor–cAMP response, but independently from the α1-adrenoceptor-induced modulation. Glucocorticoids enhance memory consolidation via a synergistic interaction with both the CRF and α1-adrenoceptor systems in potentiation training-induced β-adrenoceptor–cAMP activation. Other studies have demonstrated that cAMP may initiate a cascade of intracellular events involving the activation of cAMP-dependent protein kinase (PKA). Our findings suggest that these effects in the basolateral amygdala are required for regulating memory consolidation in other brain regions. α1, α1-Adrenoceptor; α2, α2-adrenoceptor; AC, adenylate cyclase; β, β-adrenoceptor; CRF-R, corticotropin-releasing factor receptor.
